Slc10a4, solute carrier family 10, member 4 (Rattus norvegicus)
============================================================

Lipid-related gene in the LIPID MAPS Proteome Database (LMP013257). Gene ID 305309. UniProt Q5PT56.

Map Location: 14p11
Function: Transporter for bile acids
Ptm: Activated following N-terminal proteolytic cleavage by thrombin and/or proteases
Similarity: Belongs to the bile acid:sodium symporter (BASS) (TC 2.A.28) family
Subcellular Location: Cell membrane ; Multi-pass membrane protein .
Tissue Specificity: Mainly expressed in the central nervous system cholinergic neurons. Expressed (at protein level) in motor regions of the spinal cord and rhombencephalon, in mesopontine cholinergic neurons, the medial habenula, cholinergic areas of the forebrain, and the gut myenteric plexus
GO function: bile acid:sodium symporter activity (IEA)
GO component: integral component of membrane (IEA); plasma membrane (IEA)
Domains: Bile acid:sodium symporter/arsenical resistance protein Acr3